Organism: Bacillus pumilus (strain SAFR-032)

Member: Elongation factor P, gene efp (BPUM_2177), UniProt A8FF29
  Location: Cytoplasm
  Function: Involved in peptide bond synthesis. Stimulates efficient translation and peptide-bond synthesis on native or reconstituted 70S ribosomes in vitro. Probably functions indirectly by altering the affinity of the ribosome for aminoacyl-tRNA, thus increasing their reactivity as acceptors for peptidyl transferase.
  Evidence for the pathway: by sequence model

Pathway: polypeptide chain elongation (protein biosynthesis) in Bacillus pumilus (strain SAFR-032).
